Reaction class: C5x-C6a:N1y+*-*+O6a:C1y+O5x-C1c+O6a; N1x-N1a:C5x-*:C1y-C1c
KEGG reaction class RC03348 (atom-type changes at the reaction centre, the different atoms and the matched atoms)

Substrate-product pairs:
- L-Tryptophan / Brevianamide F

Reactions:
- L-Tryptophan + L-Proline + 2 ATP <=> Brevianamide F + 2 AMP + 2 Diphosphate (R10661)

Pathways:
- Staurosporine biosynthesis (rn00404)
- Metabolic pathways (rn01100)
- Biosynthesis of secondary metabolites (rn01110)

Orthologs:
- brevianamide F synthase [EC:6.3.2.-] (K18281)
